One subsystem of Ankrah2021 - Genome scale metabolic model of Drosophila gut microbe Lactobacillus brevis (BioModels MODEL2002040005), a genome-scale metabolic model of Levilactobacillus brevis: 4 reactions and 3 genes.

1. UMP kinase, EC 2.7.4.14
   ATP + UMP <-> ADP + UDP  (cytoplasm)
   Genes: LbDm2_0034

2. Nucleoside-diphosphate kinase (ATP:UDP), EC 2.7.4.6
   ATP + UDP <-> ADP + UTP  (cytoplasm)
   Genes: LbDm2_0015

3. CTP synthase  NH3, EC 6.3.4.2
   ATP + Ammonium + UTP <-> ADP + CTP + 2 H+ + Phosphate  (cytoplasm)
   Genes: LbDm2_2338

4. CTP synthase (glutamine), EC 6.3.4.2
   ATP + L-Glutamine + H2O + UTP -> ADP + CTP + L-Glutamate + 2 H+ + Phosphate  (cytoplasm)
   Genes: LbDm2_2338

Subsystem: Pyrimidine metabolism (UTP and CTP de novo biosynthesis)